The calcineurin pathway controls unisexual reproduction, stress responses, and virulence in C
Dissecting the Roles of the Calcineurin Pathway in Unisexual Reproduction, Stress Responses, and Virulence in Cryptococcus deneoformans. Ci Fu, et al. Genetics. 2018 Feb;208(2):639-653. PMC5788528, F7

The calcineurin pathway controls unisexual reproduction, stress responses, and virulence in C. deneoformans. Calcineurin Cna1/Cnb1 functions as the central hub in the calcineurin pathway. During unisexual reproduction, calcineurin regulates the yeast–hyphal morphological transition through Cbp1 and Cts1, and via a pathway in which Cbp1 synergistically interacts with Pbp1, whereas Cts1 inhibits the pheromone response pathway. Crz1 and Puf4 are required for sporulation. In response to different environmental stresses, Crz1 synergistically interacts with other calcineurin downstream targets via complex branched pathways. Finally, Pbp1 and Tif3 are key virulence factors downstream of calcineurin in C. neoformans.

Automatic matches of the figure's words to Homo sapiens gene names (unchecked): CNA1
